2-(4-morpholinyl)-8-phenyl-4H-1-benzopyran-4-one
Cricetulus griseus, Comparative Toxicogenomics Database, MeSH C085911

2-(4-morpholinyl)-8-phenyl-4H-1-benzopyran-4-one results in decreased phosphorylation of protein:
- AKT1 (PMID 19631197)

2-(4-morpholinyl)-8-phenyl-4H-1-benzopyran-4-one results in decreased expression of protein:
- OGG1 (PMID 19631197)

Interactions in context:
- 2-(4-morpholinyl)-8-phenyl-4H-1-benzopyran-4-one inhibits the reaction [Dactinomycin results in increased phosphorylation of and results in increased activity of AKT1 protein] (PMID 14640974)
- butin inhibits the reaction [2-(4-morpholinyl)-8-phenyl-4H-1-benzopyran-4-one results in decreased phosphorylation of AKT1 protein] (PMID 19631197)
- 2-(4-morpholinyl)-8-phenyl-4H-1-benzopyran-4-one inhibits the reaction [Acrolein results in increased activity of CASP7 protein] (PMID 17196791)
- 2-(4-morpholinyl)-8-phenyl-4H-1-benzopyran-4-one inhibits the reaction [Acrolein results in increased activity of CASP9 protein] (PMID 17196791)
- 2-(4-morpholinyl)-8-phenyl-4H-1-benzopyran-4-one inhibits the reaction [Acrolein results in increased cleavage of DFFA protein] (PMID 17196791)
- 2-(4-morpholinyl)-8-phenyl-4H-1-benzopyran-4-one inhibits the reaction [butin results in increased activity of NFE2L2 protein] (PMID 22253095)
- [2-(4-morpholinyl)-8-phenyl-4H-1-benzopyran-4-one inhibits the reaction [butin results in increased activity of NFE2L2 protein]] which results in decreased activity of SOD2 protein (PMID 22253095)
- [2-(4-morpholinyl)-8-phenyl-4H-1-benzopyran-4-one inhibits the reaction [butin results in increased activity of NFE2L2 protein]] which results in decreased expression of SOD2 (PMID 22253095)
- butin inhibits the reaction [2-(4-morpholinyl)-8-phenyl-4H-1-benzopyran-4-one results in decreased expression of OGG1 protein] (PMID 19631197)
- 2-(4-morpholinyl)-8-phenyl-4H-1-benzopyran-4-one inhibits the reaction [Dactinomycin results in increased cleavage of PARP1 protein] (PMID 14640974)
- 2-(4-morpholinyl)-8-phenyl-4H-1-benzopyran-4-one inhibits the reaction [Dactinomycin results in increased cleavage of PRKCD protein] (PMID 14640974)
- 2-(4-morpholinyl)-8-phenyl-4H-1-benzopyran-4-one inhibits the reaction [Dactinomycin results in increased phosphorylation of and results in increased activity of RPS6KB1 protein] (PMID 14640974)
